LPS lipid A biosynthesis in Edwardsiella ictaluri (strain 93-146)

Class: Bacterial outer membrane biogenesis

Member: Bifunctional protein GlmU, gene glmU (NT01EI_3914), UniProt C5BF42, EC 2.7.7.23, 2.3.1.157
  alpha-D-glucosamine 1-phosphate + acetyl-CoA = N-acetyl-alpha-D-glucosamine 1-phosphate + CoA + H(+) [RHEA:13725]
  N-acetyl-alpha-D-glucosamine 1-phosphate + UTP + H(+) = UDP-N-acetyl-alpha-D-glucosamine + diphosphate [RHEA:13509]
  Cofactors: Mg(2+)
  Location: Cytoplasm
  Evidence for the pathway: by sequence model
